MNXR192194: maltose glucohydrolase

Reaction: 2 alpha-D-glucose = D-maltose + H2O
Mass and charge balanced.
EC numbers: 3.2.1.10 (oligo-1,6-glucosidase); 3.2.1.177 (alpha-D-xyloside xylohydrolase); 3.2.1.20 (alpha-glucosidase); 3.2.1.48 (sucrose alpha-glucosidase)

The same reaction in each source database:
- KEGG R06084: Maltose + H2O <=> 2 alpha-D-Glucose
- SABIO-RK 620: H2O + Maltose = 2 alpha-D-Glucose
- ModelSEED rxn15011 (maltose glucohydrolase; R00028): H2O + Maltose = 2 alpha-D-Glucose
- ModelSEED rxn32594 (maltose glucohydrolase; rxn557_p): H2O + Maltose = 2 alpha-D-Glucose
- ModelSEED rxn32595 (maltose glucohydrolase; rxn557_v): H2O + Maltose = 2 alpha-D-Glucose
